Activation of OXGR1 by 2-oxoglutarate promotes vascular smooth muscle cell contraction via G-alpha-q (phospholipase c-activating, IP3, DAG) signaling (Human).
Organism: Homo sapiens
Type: Gene Ontology causal activity model
Gene products: GNAQ, MYL9, MYLK, OXGR1, PLCB3

Activities:
1. G protein-coupled receptor activity, enabled by OXGR1 [PMID 41791372]
   input: GNAQ [PMID 41791372]
   occurs in: plasma membrane [PMID 36919698]
   part of: phospholipase C-activating G protein-coupled receptor signaling pathway (part of positive regulation of vascular associated smooth muscle contraction) [PMID 41791372]
   small-molecule activator (+): 2-oxoglutarate(2-)
   directly positively regulates (+) step 2 (GNAQ G protein activity) [PMID 36919698]
2. G protein activity, enabled by GNAQ [PMID 37991948]
   occurs in: cytoplasmic side of plasma membrane [PMID 19001095]
   part of: phospholipase C-activating G protein-coupled receptor signaling pathway [PMID 37991948]
   directly positively regulates (+) step 3 (PLCB3 phosphatidylinositol-4,5-bisphosphate phospholipase C activity) [PMID 31073061]
3. phosphatidylinositol-4,5-bisphosphate phospholipase C activity, enabled by PLCB3 [PMID 9188725]
   occurs in: cytoplasm [PMID 29122926]
   output: 1D-myo-inositol 1,4,5-trisphosphate(6-) [PMID 9188725]; 1,2-diacyl-sn-glycerol [PMID 9188725]
   part of: phospholipase C-activating serotonin receptor signaling pathway [PMID 20966218]
   indirectly positively regulates (+) step 4 (MYLK myosin light chain kinase activity) [PMID 9188725]
4. myosin light chain kinase activity, enabled by MYLK [PMID 11113114]
   input: MYL9 [GO_REF:0000024]
   occurs in: cytoplasm [PMID 20053363]
   part of: positive regulation of vascular associated smooth muscle contraction [GO_REF:0000024]
   directly positively regulates (+) step 5 (MYL9 structural constituent of cytoskeleton) [PMID 11113114]
5. structural constituent of cytoskeleton, enabled by MYL9 [PMID 39106863]
   occurs in: cytoskeleton [GO_REF:0000024]
   part of: vascular associated smooth muscle contraction [GO_REF:0000024]